Effect of dapagliflozin on diabetic patients with cardiovascular disease via MAPK signalling pathway
Effect of dapagliflozin on diabetic patients with cardiovascular disease via MAPK signalling pathway. Zhaodi Yue, et al. J Cell Mol Med. 2021 Aug;25(15):7500-7512. PMC8335696, F5

Component‐target‐pathway network. A total of 40 nodes and 156 edges are in the network. The purple circle represents the bioactive component of dapagliflozin, 19 blue squares represent targets, and 20 green V‐shapes represent pathways. The sizes of the blue square node are illustrated from big to small in descending order of degree values. One hundred and fifty‐six edges represent the interaction relationship between component, targets and pathways

Text mining of the figure suggests these Homo sapiens genes: TNF, EGFR, JAK2, MAPK14, MMP1, FLT4, HSPA8, GAPDH, MAP2K1, SELE, MAPK1, MAPK10, F3, MAPK3, PDGFRB, MMP3, F2, GSTP1
Text mining of the figure suggests these Mus musculus genes: ras, Tnf, Egfr, Jak2, Mapk14, Flt4, Hspa8, Gapdh, Map2k1, Sele, Mapk1, Mapk10, F3, Mapk3, Pdgfrb, Mmp3, F2, Gstp1
